NRIP1, nuclear receptor interacting protein 1 (Homo sapiens)

Lipid-related gene in the LIPID MAPS Proteome Database (LMP005257). Gene ID 8204. UniProt P48552.

Synonyms: RIP140
Map Location: 21q11.2
Summary: Nuclear receptor interacting protein 1 (NRIP1) is a nuclear protein that specifically interacts with the hormone-dependent activation domain AF2 of nuclear receptors. Also known as RIP140, this protein modulates transcriptional activity of the estrogen receptor. [provided by RefSeq, Jul 2008]
GO function: transcription cofactor activity (IEA)
GO process: regulation of transcription from RNA polymerase II promoter (IEA)
GO component: nucleus (IEA)
Domains: Nuclear receptor-interacting protein 1